Drug: dl-Menthol (JP19)
KEGG drug D04849

Properties:
- Formula: C10H20O
- Exact mass: 156.1514
- Mol weight: 156.26

Efficacy:
- Pharmaceutic aid (flavor)

Targets:
- TRPM8
- TRPA1

Classification:
- Classification of Japanese OTC drugs > Agents for integumentary system > 57 Analgesic, antipruritic, astringent, and anti-inflammatory remedies (incl. gel patches)
- Risk category of Japanese OTC drugs > Third-class OTC drugs > Inorganic and organic chemicals > Menthol
- Target-based classification of drugs > Ion channels > Voltage-gated ion channels > Transient receptor potential channels > TRPA1
- Target-based classification of drugs > Ion channels > Voltage-gated ion channels > Transient receptor potential channels > TRPM8
- Drugs listed in the Japanese Pharmacopoeia > Chemicals

Comment:
- enantiomer
- Component of Phenol with thymol (TN)
- Chemical structure group: DG01385
- Product (DG01385): D00064<JP>

Cross-references:
- CAS: 89-78-1
- PubChem: 47206628
- ChEBI: 76310
- LigandBox: D04849
- J-GLOBAL: J220.553J J237.256H
